# RHOBTB1
Organism: Homo sapiens
Identifier: O94844
Protein name: Rho-related BTB domain-containing protein 1

Regulation collected from pathway and interaction resources:
- Signalling regulators without a cited paper, each acts on RHOBTB1: ACVR1, BMPR1B, TGFBR1 [PhosphoPoint]
- AR (Androgen receptor) regulates transcription of RHOBTB1 [HTRIdb; PMID 20610535]
- E2F4 (Transcription factor E2F4) regulates transcription of RHOBTB1 [HTRIdb; PMID 17531812]
- FOXP3 (Forkhead box protein P3) regulates transcription of RHOBTB1 [HTRIdb; PMID 20554955]
- hsa-miR-31 targets the mRNA of RHOBTB1 [miRTarBase, miRecords; PMID 23258531, 20980827]
- hsa-miR-31* targets the mRNA of RHOBTB1 [miRecords; PMID 20980827]
- Binding partners, no direction known: CUL3 [HINT, Lit-BM-17; PMID 18835386, 33961781, 21145461, 23040068, 26100637]

Intercellular roles and location: intracellular